A KEGG ortholog group

## Functional classification
  KEGG Orthology (KO) > Not Included in Pathway or Brite > Unclassified: metabolism > Secondary metabolism

The ortholog described above: quorum-quenching protein AidA
KEGG ortholog K24084
Symbol: aidA

## Cross-references
  COG: COG0596

## References
  Lopez M et al. Quorum sensing network in clinical strains of A. baumannii: AidA is a new quorum quenching enzyme. PLoS One 12:e0174454 (2017) PMID:28328989
